Hydrogen Peroxide (part 1 of 23)
Homo sapiens, Comparative Toxicogenomics Database, MeSH D006861

Hydrogen Peroxide affects the expression of mRNA:
- AASS, ABCC2, ABCC3, ABCF2, ABHD14B, ABTB2, ACBD3, ACBD5, ACD, ACF, ACO1, ACOT11, ACSL1, ACSS1, ACTA1, ACTL7A, ACTR3, ACTR5, ACTR6, ACYP1, ADAMTS19, ADCK1, ADCK5, ADGRE5, ADH5, ADI1, ADM, ADSS1, ADSS2, AFF1, AFTPH, AGFG2, AGR2, AGR3, AGT, AHR, AHSA1, AIFM2, AIMP1, AJUBA, AKAP7, ALAD, ALB, ALDH1A1, ALDH1B1, ALDH6A1, ALG13, ALG5, ALMS1, AMD1, AMOTL2, ANGPT1, ANKRD1, ANKRD16, ANLN, ANP32D, ANXA13, ANXA4, AP1S3, APH1B, APOA4, APOB, APOBEC2, APOBEC3F, APOC3, APOM, APPL1, AQP1, AQP11, AREG, ARG1, ARHGAP22, ARHGAP29, ARHGEF17, ARHGEF39, ARL14, ARL4C, ARL5B, ARL8B, ARMCX3, ASB9, ASCC3, ASIC1, ASTN2, ATAD3A, ATF3, ATOX1, ATP5F1B, ATP5PB, ATP6V1D, ATP7B, ATP8B3, ATPSCKMT, AURKA, B3GNT3, B3GNT5, BAG2, BAHCC1, BAZ2A, BBC3, BCAR1, BCKDK, BCL2L14, BCL3, BCL6, BCLAF1, BCORL1, BDH2, CFB, BFSP1, BIN1, BIRC5, BLM, BMS1, BNIP3, BNIP3L, BOK, BPNT2, BRD8, BSDC1, BTG2, BTN2A2, BUD23, BRIX1, C11orf52, C11orf68, C12orf60, C14orf93, C19orf33, C1orf116, C1QBP, C1QTNF3, C2CD5, C3orf18, MISO1, C8orf44, C8orf58, CA12, CABLES1, CABYR, CACYBP, CALM2, CALU, CAP2, CAPNS2, CAPS, CARD10, CARF, CARHSP1, CASP3 (PMID 20044591)
- CASP4, CASP6, CAST, CAT, CBFB, CBLB, CBX7, CCDC150, CCDC28A, CCDC86, CCK, CCN1, CCN2, CCN3, CCNB1, CCNB2, CCNJ, CCNYL1, CCRL2, CCS, CCT2, CCT5, CCT6A, CD164, CD300LF, CD44, CDA, CDC16, CDC25A, CDC25C, CDC42EP2, CDC5L, CDCA2, CDK1, CDK5, CDK5RAP3, CDKL3, CDKN1C, CDKN2D, CDRT4, CDX2, CEACAM1, CEACAM5, CEBPB, CEBPD, CEBPG, CENPF, CENPH, CEP120, CEP43, CEP89, CETN2, CFTR, CGREF1, CHD4, FOXN3, CHSY1, CISH, CITED2, CKB, CLCF1, CLDN23, CLDN3, CLDND1, CLIC5, CLMP, CLPTM1L, CMTM6, CNKSR3, CNNM2, CNOT2, COA7, COG6, COL16A1, COL18A1, COL4A6, COL9A3, COMMD8, COPB2, COPS5, COPS8, COQ5, CORO2A, CPEB3, CPS1, CPSF2, CREB3L3, CREB3L4, CREBRF, CRIP1, CRYBG1, CRYL1, CRYM, CRYZ, CSDE1, CSF1R, CSGALNACT1, CSH1, CSPP1, CSRP2, CSTF2, CSTF3, CTR9, CTSZ, CUTA, CXCL2, CXCR4, CYB5A, CYB5B, CYB5D2, CYP1A1, CYP1B1, CYP2W1, DAB2, DAPK1, DARS1, DCAF11, DCAF13, DCAF16, DCAF4, DCLRE1A, DCPH1, DCTN3, DCTPP1, DDB2, DDIT3, DDIT4, DDX1, DDX10, DDX20, DDX47, DDX5, DDX50, DDX56, DEF6, DEF8, DEFB1, DENND10P1, DEPDC7, DET1, DHDH, DHRS2, DHRS3, DHX15, DHX34, DHX9, DIMT1, DKC1, DKK1, DLEU1 (PMID 20044591)
- DLX4, DNAJA1, DNAJC22, DNAJC25-GNG10, DNAJC7, DNHD1, DNMT3L, DOLK, DOP1A, DPH2, DPM1, DPYS, DPYSL3, DR1, DSCR9, DTX3, DUSP1, DUSP2, DUSP26, DUSP6, DYRK1A, DZIP3, E2F2, EBNA1BP2, ECHDC2, EDC3, EDN1, EFNA1, EFNA4, EFNB2, EGR1, EGR2, EGR4, EIF1AY, EIF2AK3, EIF3A, EIF3J, EIF4A2, EIF4A3, EIF5, ELF2, ELL2, EMP1, ENC1, EPAS1, EPB41L1, EPB41L4A-AS1, EPB41L5, EPC1, EPHA2, EPHX2, EPN3, EPOR, EPPK1, EPRS1, EPS8, EPS8L2, EPSTI1, ERBB2, EREG, ERG28, ETHE1, ETS2, EWSR1, EXOSC3, EXOSC4, EXOSC9, EZH2, EZR, F11R, F2R, F7, FABP1, FAM117A, SIRAL1, FAM151A, FAM156A, FANCE, FARSB, FASTKD1, FAXDC2, FBLN1, FBXL15, FBXL16, FBXL4, FBXO3, FBXO30, FBXO9, FER1L4, FGD3, FGFBP1, FGFR2, FGG, FH, FHIP1B, FHL2, FIGNL1, FJX1, FLCN, FLRT3, FMC1, FMOD, FNBP1L, FNDC3A, FOLR1, FOSB, FOXA1, FOXC1, FOXD2, FOXM1, FRMD4A, FSAF1, FUT1, FXR1, FYTTD1, FZD2, FZD4, FZD5, FZD6, FZD7, G0S2, G3BP2, GAA, GAB2, GABARAPL1, GABPB2, GAD1, GAL, GAL3ST1, GALM, GAR1, GAREM1, GARNL3, GART, GAS2L1, GATA3, GATM, GCHFR, GCLC, GCNT1, GCNT3, GDF15, GDPD5, GEMIN5, GGTLC1, GGTLC2, GINS3, GLB1, GLS, GLT8D1 (PMID 20044591)
- GLYATL1, GLYCTK, GNAZ, GNE, GNL2, GNL3, GNRH1, GPANK1, GPATCH2, GPATCH4, GPKOW, GPN3, GPRC5A, GPT2, GPX2, GRIN2C, GRK5, GRPEL2, GSN, GSTA1, GSTA5, GTF2H1, GTF3C6, GTPBP4, GTSE1, GZF1, H1-0, H2AC18, H2AC8, H2AJ, H2BC26, H2BC3, H2BC4, HAUS2, HAVCR1, HBP1, HBS1L, HCCS, HDAC6, HEATR1, HEPH, HES1, HEYL, HHAT, HILPDA, HINT3, HK2, HLCS, HMGB1, HMGCS1, HMGN2P46, HNRNPA3P1, HNRNPAB, HNRNPD, HNRNPM, HOMER1, HOXA1, HOXA4, HOXA7, HOXB6, HOXB9, HSD17B11, HSD17B2, HSPA14, HSPA1A, HSPA2, HSPE1, HTATIP2, HTATSF1, HYAL3, HYPK, ICAM1, ID1, ID2, ID3, IER2, IER3, IER5, IFI27, IFI27L1, IFIT1, IFITM1, IFNGR1, IFRD1, IGFLR1, IGSF9, IK, IKBKE, IL1R2, IL20RB, IL4R, INAVA, INCENP, ING5, INTS10, INTS13, INTS2, IPO4, IPO5, IPO7, IRAK1, IRF5, ITGA6, ITGB1, ITLN1, ITPR3, ITPRID2, IVNS1ABP, JADE1, JAG1, JAML, JDP2, JUN, JUNB, KALRN, KAT14, KAZALD1, KBTBD11, KCNJ14, KCNJ16, KCNJ8, KCNN4, KCNQ5, KDM5A, KIAA0513, KIF18A, KIF20A, KIF20B, KIF26B, KIF2A, KITLG, KIZ, KLB, KLF10, KLF5, KLF6, KLHDC9, KLHL13, KLHL21, KLHL24, KLHL5, KPNB1, KREMEN2, KRI1, KRIT1, KRT15, KRT18P55, KRT20, LACC1, LAMB2 (PMID 20044591)
- LAMB3, LAMC2, LAMP3, LARP6, LATS2, LBH, LBR, LCE4A, LCMT2, LDAH, LDHB, LDHD, LEO1, LETM1, LETMD1, LFNG, LGALS2, LGSN, LHPP, LHX6, LIMA1, LIN7B, LIN7C, LINC00115, LINC00339, LIPH, LMO7, LOXL1, LPGAT1, LRFN4, LRIF1, LRP1, LRP2, LRRC18, LRRC20, LRRC37B, LSM1, LTBP1, LTBP4, LTV1, LUC7L, LYAR, MAFF, MAFG, MAIP1, MAL2, MAN2A1, MAN2B1, MANEA, MAP1LC3B, MAP2K6, MAP3K8, MAP6D1, MAPK6, MAPK8IP2, MARS2, MAT2A, MATN3, MCM10, MCMBP, CD46, MECOM, MED13L, MED7, METRNL, METTL1, MFF, MFGE8, MFSD12, MIB1, MICAL2, MID1, MIEF2, MIEN1, MIER1, MINDY1, MIOS, MIR22HG, MITD1, MMP1, MMP26, MMUT, MNT, MORC4, MPC2, MPLKIP, MPP3, MPP7, MRE11, MRNIP, MRPL1, MRPL22, MRPL32, MRPL42, MRPS17, MRPS26, MRPS35, MRTFA, MSH6, MSI2, MSMB, MSMO1, MTA3, MTIF2, MTRFR, MTRR, MYADM, MYB, MYBPH, MYC, MYO1A, MYOF, N4BP3, NAA35, NAA38, NAB1, NAB2, NABP1, NACC2, NAE1, NAIP, NALF2, NANP, NARS1, NAT10, NAV2, NBR1, NBR2, NCBP1, NCEH1, NUCLEOLIN, NCOA7, NDRG1, NDUFAF1, NECTIN1, NEMP1, NEO1, NFE2, NFE2L2, NFE2L3, NFIL3, NFKBIE, NHERF1, NIFK, NIP7, NIPSNAP3A, NKAPD1, COXFA4L3, NMI, NOP2 (PMID 20044591)
- NOL7, NOL8, NOL9, NOLC1, NOP16, NOP56, NOP58, NOSTRIN, NPEPPS, NR2F2, NR3C1, NR4A1, NRF1, NSUN2, NTF3, NTF4, NTN4, NUAK1, NUCKS1, NUDT12, NUDT19, NUDT2, NUP153, OAT, OBI1, OCEL1, OCIAD2, ODC1, ODF2, OGT, OIP5, OLA1, OMP, OR8J1, ORAI3, ORC5, OSBPL5, OSGIN2, OSR2, OTULINL, OVOL1, OVOL2, P2RY6, PACSIN1, PAG1, PAK1IP1, PANX1, PARP9, PARPBP, PBLD, PBX4, PCK1, PCM1, PDCD4, PDE6D, PDGFA, PDGFRB, PDSS1, PDSS2, PDZK1, PDZK1IP1, PDZRN3, PEPD, PER2, PEX1, PEX13, PGLS, PGM3, PHB1, PHLDA1, PHLDA2, PHYKPL, PIGT, PIGZ, PIK3CA, PIM1, PIM3, PINX1, PIR, PITPNB, PITX2, PJA2, PLA2G6, PLAAT2, PLD1, PLEK2, PLEKHA5, PLEKHA6, PLK2, PLK3, PLPP1, PLPP3, PLRG1, PLS3, PMP22, PNPLA3, PNPT1, PNRC1, POC1A, POLR1B, POLR1C, POLR1G, PON2, POP1, POU2AF3, POU5F1, PPAN, PPARG, PPARGC1B, PPDPF, PPIF, PPIL1, PPP1CB, PPP1CC, PPP1R13L, PPP1R15A, PPP1R35, PPP6R3, PPRC1, PRDX1, PRDX3, PRELID3A, PRKAB2, PRKCH, PROSER2, PROX1, PRPSAP1, PRR15L, PRR7, PRRT2, PRRT3, PRX, PSCA, PSMA2, PSMA3, PSMC2, PSMC6, PSMD12, PSME2, PSMG1, PSPH, PSRC1, PTK2, PTPN6, PTPRA, PTRH2, PTS, PUM3, PUS3, PUS7 (PMID 20044591)
- PWP1, PXMP2, R3HDM2, RAB10, RAB11FIP1, RAB11FIP4, RAB31, RAB32, RAB42, RAB5IF, RAB6B, RARS1, RASD1, RASGRP2, RASIP1, RASSF4, RBBP6, RBKS, MAK16, RBM18, RBM28, RBM3, RBM47, RBM7, RBM8A, RBPJ, RBPMS, RCL1, RDM1, REEP5, REG4, RELB, RFFL, RFXAP, RGCC, RGL1, RGS16, RGS2, RHBDF2, RHBG, RHOU, RIMKLA, RIMS3, RINT1, RIOK3, RIOX1, RIOX2, RMDN2, RMI2, RNF114, RNF130, RNF181, RNF26, RNF32-DT, RPE, RPIA, RPL21, RPL22L1, RPL39, RPL6, RPP38, RPP40, RPUSD3, RRM1, RRP1, RRP15, RTN4R, RTP4, RUVBL2, RWDD2A, RXRA, RYBP, S100A13, S100A14, S100P, S1PR5, SALL2, SAP30, SAP30L, SARNP, SAT1, SAT2, SC5D, SCGN, SCLY, SCRN1, SCRN2, SDCBP2, SDF2L1, SDSL, SEC23IP, SEC31A, SEH1L, SELENON, SELENOP, SEMA3B, SEMA4G, SENP1, SEPHS2, SERGEF, SERPINA1, SERPINA10, SERPINA5, SERPINB1, SERPINC1, SERPINE2, SERTAD4, SESN1, SFI1, SGO2, SHANK2, SHD, SHOC2, SHPK, SHPRH, SIK1, SIRT1, SIRT4, SKAP1, SLC12A2, SLC16A1, SLC16A3, SLC18B1, SLC19A1, SLC19A3, SLC1A3, SLC20A1, SLC25A17, SLC25A22, SLC25A23, SLC25A24, SLC25A40, SLC2A1, SLC2A4RG, SLC2A8, SLC30A5, SLC35E1, SLC35F2, SLC35G2, SLC37A2, SLC39A10, SLC39A4, SLC39A9, SLC46A1, SLC51A, SLC51B, SLC5A12, SLC5A6, SLC67A1, SLC68A1 (PMID 20044591)
- SLC6A20, SLC6A4, SLC6A8, SLC7A7, SLCO2B1, SLPI, SMARCE1, SMIM29, SMIM3, SMOC2, SMPD1, SMPD3, SMPX, SNAPC4, SNAPIN, SNHG32, SNRPD1, SNX14, SNX25, SNX7, SOAT2, SOCS3, SOD2, SORCS2, SORL1, SOWAHC, SOX8, SPA17, SPAG4, SPAG5, SPEG, SPHK2, SPIRE1, SPRED1, SPRY1, SPRY2, SPRYD3, SPSB2, SPSB3, SQOR, SRD5A3, SRFBP1, SRGAP2, SRM, SRP72, SRPRB, SRSF1, SRSF3, SRSF7, SRXN1, SS18L2, SSC4D, STAG1, STARD13, STK39, STX18, SULT2A1, SUSD6, SUV39H2, SYBU, SYNCRIP, SYNJ2, SYTL2, TACC1, TACC3, TACSTD2, TAF1, TAF11, TAF2, TAP1, TARS1, TBC1D12, TBC1D4, TBC1D7, TBC1D8, TBCE, TBL1XR1, TBX1, TBX3, VPS72, TDG, TDP2, TDRD7, TENT5A, TENT5C, TESMIN, TEX10, TF, TFAP2C, TFB2M, TFF1, TFF2, TFF3, TFRC, TGFB3, TGFBR2, THAP1, THAP8, THSD1, TIGAR, TIGD3, TIMD4, TIMM17A, TIMM23, TIMP2, TIPARP, TLE2, TM4SF4, TM4SF5, TM7SF2, TMC4, TMED6, TMEM101, TMEM123, TMEM125, TMEM129, TMEM141, TMEM147, TMEM14A, TMEM151A, TMEM185B, TMEM191A, TMEM25, CDC50A, TMEM42, TMEM43, TMEM45A, TMEM70, TMEM79, TMEM80, TMEM87A, TMEM98, TMPRSS2, TMT1A, TNFRSF11B, TNFRSF12A, TNFRSF21, TNFRSF25, TNIP1, TNNI2, TNNT1, TNPO1, TNS3, TNS4, TOM1L2, TOP1, TOX4, TP53INP1, TP53TG1, TPGS2 (PMID 20044591)
- TPRN, TRADD, TRAPPC13, TRIB1, TRIM14, TRIM15, TRIM2, TRIM34, TRIM4, TRIM7, TRIP11, TRMT10C, TRMT6, TRNT1, TRPV1, TRUB1, TSC1, TSPAN5, TTC27, TTC7B, TTC9C, TTR, TUBE1, TWNK, TXLNG, TXNIP, TYRO3, UAP1L1, UBA3, UBE2H, UBP1, UBQLN1, UBR1, UBXN8, UCHL1, UNC5B, UNC5CL, UPF2, UPF3B, UPP1, UPRT, URB2, USP7, UTP15, UTP20, UTP25, UTP4, UTP6, UTS2, VAC14, VCPKMT, VEGFB, VGLL1, VLDLR, VMA12, VNN2, VPS28, VSNL1, VTN, VWCE, WASHC5, WDR12, WDR3, WDR33, WDR36, WIPI2, WNK4, WNT5A, WNT6, WWOX, XPO1, XYLT2, YARS2, YIPF6, YME1L1, YPEL5, YRDC, YWHAB, YWHAQ, ZBED5, ZBTB2, ZBTB3, ZCCHC9, ZDHHC11, ZDHHC23, ZFP36, ZFP36L2, ZFP62, ZFYVE1, ZFYVE19, ZG16, ZMPSTE24, ZBTB35, ZNF133, ZNF138, ZNF148, ZNF217, ZNF239, ZNF283, ZNF326, ZNF335, ZNF343, ZNF362, ZNF395, ZNF462, ZNF473, ZNF524, ZNF529, ZNF544, ZNF57, ZNF573, ZNF580, ZNF627, ZNF696, ZNF7, ZNF91, ZNF93, ZSCAN2, ZSCAN5A, ZSWIM9, ZWILCH (PMID 20044591)
- ABCA3, ABCC5, ABR, ACACA, ACOT13, ADAMTS9, ADAR, ADNP, AFG2B, AIRE, ALPP, AMMECR1L, ANKRD30B, ANKS1A, ANXA2P1, AP1S1, APH1A, APIP, APP, ARID4B, ARPC3, ARPP19, ASB1, ATM, ATP1B3, ATP5ME, ATP5MK, B2M, B3GALT6, BAG6, BAX, BCAP29, BCYRN1, BEX1, BLZF1, BOLA2, BOLA3, BTAF1, C7, CAMSAP2, CAPZA1, CARS1, CATSPER2, CBX3, CBX5, CCBE1, CCDC137, CCDC14, CCDC34, CCDC59, CCNQ, CCNY, CCT3, CD68, CDAN1, CDK5RAP2, CELSR3, CENPS, CHCHD6, CHIC2, CKAP2, CLDN14, CLEC16A, COLEC11, COPG2, CPAP, CRABP1, CRCP, CRIP2, LUC7L3, CSF2RA, CSNK1G2, CUL4A, CXXC5, CYP51A1, DAPP1, DCAF7, DCLRE1C, DCTN6, DDR2, DDX17, DDX19A, DDX51, DENR, DHRS4, DLL3, DMTF1, DNM1L, DOP1B, DTWD2, DYNLRB1, ECT2, EDEM3, EIF1AX, EIF2AK4, EIF3M, EIF4G2, ELP6, EML4, ENDOG, ENTPD4, ENTR1, ERGIC1, ETS1, EVI5, EXOSC10, EXOSC6, FABP5, FAM107B, RUMY4, FANCI, FEZ1, FIP1L1, FKBP1A, FKRP, FKTN, G3BP1, GANAB, GATA2, GDPD1, GEM, GET1, GGH, GJC1, GMCL1, GNA13, GOLGA8B, GON4L, GPAM, GRB2, GSK3B, GTF2IRD2B, H2AC25, H2BC12, H2BC5, HACD4, HCFC1, HCFC1R1, HIF1A, HMGB1P1, HMGB2, HMMR, HNRNPC, HNRNPDL, HNRNPH1, HNRNPH3, HOXC4, HSPA8, ICA1L, IFT27 (PMID 21179406)
- IL10, IL17RD, IL18, INTS1, IP6K1, ISLR2, IVD, KCNT1, KCTD13, KIF21A, KIF3B, KIFC1, KLHL7, KPNA2, LAMA5, LAMB1, LARP4, LARS1, LCOR, LEP, LILRB1, LMNB1, LSM5, MAPK3, MBD4, MCM3AP, MCM8, MCOLN1, MCTS1, MED28, MED30, METTL21A, MEX3C, MINPP1, CLEC18C, MRPL12, MRPL14, MRPL18, MRPL20, MRPL53, MRPL55, MRPL58, MSL3, MSTO1, MT1X, MT2A, MTMR4, MYO1B, NACA4P, NAP1L1, NEK2, NFU1, NLRP8, NMD3, NME6, NNT, NOC3L, NPTN, NRCAM, NSA2, NUBPL, NUF2, NXT2, OCIAD1, OGA, OSBPL8, OSTC, OTUD6B, P3H4, PA2G4, PABPN1, PAN2, PAPSS1, PARP4, PCDHB9, PCNA, PDCL3, PI4KA, PIP4K2B, PLA2G2D, PLPBP, POLR1H, POTEM, PPA2, PPP1CA, PPP1R7, PPP2R5D, PQBP1, PREPL, PRKAR1A, PRKCA, PRKDC, PTGES3, PTMA, PTP4A2, PYCR1, PYCR2, RABL2A, RAD21, RALGAPA1, RAX2, RBM39, RBM42, RBMS1, RCC1, RGS5, RHBDL2, RIF1, RN7SK, RNASEH2B, RNF150, RO60, RPL14, RPL23, RPL5, RPL7, RPL7L1, RPL9, RPLP1, RPN2, RPS15A, RPS27, RPS28, RPS3A, RTL8A, RTN3, RTTN, S100A4, SACS, SBDS, SCAND1, SETMAR, SF3B1, SF3B5, SFXN4, SH3KBP1, SHCBP1, SIX3, SLBP, SLC16A12, SLC25A51, SLC44A4, SLC5A8, SMARCA5, SMARCD2, SNAPC1, SNORD13, SNRPD3, SPAST, SPIN1 (PMID 21179406)
- SPTLC1, SREK1, SRRM2, SRSF11, STK36, STRIP2, SULT1A1, SUMO1P3, SUMO2, SURF1, SYAP1, TATDN1, TCEAL3, TCEAL8, TCP1, TDRD1, TFAP2B, THBS3, TIA1, TIPRL, TLE5, TMED4, TMEM131, TMEM134, TMEM158, TMEM167A, TNFSF14, TOB1, TOP1P2, TPM1, TRIP12, TRO, TRRAP, TSC1, TSC22D1, TSPAN7, TSPO, TUBA3D, TUBB7P, UBE2E2, UBE2E3, UBE4A, UBL7, UBR5, UPF3A, UQCRH, USP1, USP49, VHL, VPS41, WSB2, YY1, ZBTB40, ZBTB43, ZCCHC14, ZFHX3, ZNF223, ZNF337, ZNF430, ZNF557, ZNF581, ZNF652, ZNF682, ZNF786, ZP3 (PMID 21179406)
- ADAM9, AKAP12, AKR1B10, AKR1C2, ANKRA2, APOA5, ARG2, ARID3A, ASF1A, BAMBI, BIK, BUB1, C17orf100, C6orf62, C8orf76, CAPN2, CAVIN2, CCNA2, CD9, CDC42EP4, CEBPA, CHKA, CHST15, CXCL8, CYP24A1, DGAT2, DLGAP5, DUSP9, EMILIN1, F2RL1, GADD45B, GNAI1, GPAT3, GSR, HAMP, HDAC11, HES6, HOXD1, HSD11B2, IL11, KAT2A, KCTD21, KDM3A, KIF15, KIF23, KISS1R, LGR5, LIF, LMBR1, LOX, MCM3, MCM5, MIXL1, MTARC1, MYLK, NDC80, NECAP1, NFKBIA, NKD1, NR0B2, NR1H4, NUDT6, OSGIN1, PALLD, PAWR, PLEKHO1, PMAIP1, POLD4, PPP1R3C, PPP3CC, PTGR1, RANBP9, RAP1GAP, RCOR3, REEP4, RGS3, RICTOR, RPGR, RPL27A, RRAS2, SAPCD2, SEC24B, SGK2, SH2D5, SIAH1, SKA3, SLC17A2, SLC22A3, SLC27A2, SLC6A14, SLC7A11, SMC4, SMIM19, SPDL1, SPRY4, SQSTM1, SUOX, TEAD4, TENT2, TGFB1I1, TSC22D2, ZNF114, ZYX (PMID 23410634)
- CLDN1, CLDN2, CLDN6, CLDN7, CLDN8, CLDN9, OCLN, TJP1 (PMID 18661270)
- BMAL1, CLOCK, CRY1, CRY2, PER1 (PMID 29061316)
- ABCB1, ABCG2, MSH2 (PMID 26519223)
- EIF3F, NDUFS4, RPS10 (PMID 22489041)
- MIR21, MIR324 (PMID 26339600)
- HMOX1 (PMID 36880193)
- XIAP (PMID 18951874)

Hydrogen Peroxide results in increased expression of mRNA:
- ADD3, ADGRG5, AK3, ALAD, ALDH6A1, ANKRD40, ANKRD44, ANP32A, AP4E1, ARHGAP18, ARK2C, ARL5A, ATM, ATP11A, ATRX, ATXN1, AVL9, BABAM2, BRWD1, C5orf24, CA5BP1, CAAP1, CBR4, CCDC126, CCDC14, CCDC30, CCDC38, CCDC88A, CCSAP, CDK12, XTBD1, CEP57, CHCHD4, FOXN3, CIPC, CLCN3, CLK4, CLPB, COG6, COMT, COQ4, CPM, CR1, CREBZF, CRLS1, CTSE, CUX1, DBF4, DDX50, DLG5, DUS4L, ELP6, EML6, SIRAL1, FAM120A, FBXL17, FLOT2, FNTA, FPGT, G2E3, GFM2, GOLM2, GPR34, GPRIN3, GPT2, HACL2, HDDC2, HERC1, HNRNPUL2, HOXA13, HTR1E, INPP5F, INTS13, ITGB5, ITPR1, JRKL, KAT14, KIF3A, KLF1, KLHL7, KLHL8, KRT86, LDAH, LNPK, LSM6, LUC7L, LYSMD3, MAP3K2, MGST3, MINAR1, MMAB, MMD, MOCS2, MRPL19, MRPL4, MRPS14, MTG2, MYO1C, NBPF3, NDUFAF7, NEK1, NHLRC2, NMD3, NME1, NMNAT3, NUP160, PABIR2, PARG, PCM1, PCMTD2, PDLIM5, PDP1, PGM2, PHAX, PHF6, PIGM, PIP4K2A, PLEC, PLEKHA1, PLEKHA8, PMS2P3, PRAM1, PREPL, PRRX1, PTPN2, PTPN22, PWWP3A, RAB3GAP2, RABGAP1L, RAD50, RBL2, RENBP, RFTN1, RIC1, RMND1, RPE, SEC22A, SEMA4D, SERAC1, SFXN2, SLC25A16, SLC5A3, SNAPC3, SNRPN, SOCS5, STIM2, STRADB, STRN, SUMF1, TAF5 (PMID 18951874)
- TASOR, TASP1, TBCCD1, THYN1, TMCC1, TMEM106B, TMEM50B, TMTC2, TNFSF4, TOR1AIP2, TPR, TRAPPC13, TRMT61A, TSC22D3, TSEN15, TTC3, UBR5, UCHL5, UCKL1, UQCRC2, UTP18, VPS13C, VPS54, WDR5, XPO4, ZBTB14, ZFX, ZNF174, ZNF41, ZNF45, ZNF639, ZNF681, ZNHIT6 (PMID 18951874)
- MIR100, MIR106B, MIR10A, MIR10B, MIR1180, MIR1244-1, MIR125A, MIR126, MIR1271, MIR130A, MIR130B, MIR132, MIR134, MIR138-2, MIR140, MIR143, MIR146A, MIR146B, MIR148B, MIR151A, MIR152, MIR154, MIR155, MIR15A, MIR15B, MIR16-2, MIR17, MIR181A2, MIR181C, MIR181D, MIR185, MIR186, MIR187, MIR188, MIR18B, MIR190A, MIR191, MIR1911, MIR192, MIR193A, MIR193B, MIR195, MIR196B, MIR200C, MIR20A, MIR20B, MIR214, MIR221, MIR222, MIR224, MIR2278, MIR23A, MIR23B, MIR25, MIR26A2, MIR26B, MIR27B, MIR28, MIR296, MIR299, MIR29A, MIR29B1, MIR29C, MIR30A, MIR30D, MIR30E, MIR31, MIR3131, MIR3135A, MIR3191, MIR3194, MIR320A, MIR320E, MIR323B, MIR330, MIR335, MIR337, MIR339, MIR340, MIR342, MIR361, MIR362, MIR3651, MIR365B, MIR370, MIR3714, MIR374A, MIR376B, MIR376C, MIR378A, MIR378B, MIR379, MIR382, MIR3916, MIR409, MIR411, MIR421, MIR423, MIR424, MIR425, MIR4291, MIR4294, MIR4300, MIR4301, MIR432, MIR433, MIR452, MIR454, MIR455, MIR490, MIR493, MIR495, MIR497, MIR501, MIR502, MIR505, MIR542, MIR543, MIR551B, MIR563, MIR576, MIR615, MIR628, MIR637, MIR654, MIR656, MIR661, MIR662, MIR7-1, MIR744, MIR766, MIR92A1, MIR93, MIR942, MIR98, MIR99A, MIR99B, MIRLET7B, MIRLET7C, MIRLET7D, MIRLET7E, MIRLET7F2, MIRLET7G, MIRLET7I (PMID 26339600)
- ALKBH6, ANKRA2, ASNS, MT-ATP6, MT-ATP8, ATP9B, B4GALT6, BABAM1, BCL6, C3orf80, CCDC28A, CCT7, CDK7, CERK, CHST9, COG8, MT-CO3, CRACD, DCLRE1A, DENND11, EDEM3, EIF6, ESRP2, FAM169A, SACK1B, FREM2, GSN, IER5, IFT52, IGSF3, KLHL36, LAMA1, MED14, MFN1, MID1, MIR4435-2HG, NSMF, PARN, PDE8A, PHKB, PLA2G12A, POLK, PTS, PUS1, RGN, RIN2, RIOK3, RNFT1, RPL36, SEC11C, SLC25A1, STS, TCF25, TGFBRAP1, TIMM10, TK1, TMEM107, TMEM209, TMEM245, TMSB10, TRIM13, UGT8, ULBP3, UQCC5, XYLB, ZCCHC14 (PMID 39709020)
- AKR1C2, AREG, ATF3, BTG2, CCN1, CDKN1A, CYP1B1, DDIT3, DDX42, DKK1, EGR1, FAS, FDXR, FGG, FTL, GCLM, GDF15, GLRX, GPX2, GRIN2C, HMGCR, HSPA1A, HSPA1B, HSPA6, IGFBP5, INHBB, LDLR, LIF, LRP6, MAFG, ME1, MIA2, MT1G, MT1H, MT1X, MT2A, NR4A1, OSGIN1, PGGT1B, PLA2R1, PPM1D, PPP2CB, PSMD12, S100P, SERPINB5, SLAMF1, SLC7A11, TOM1, TXNRD1 (PMID 12414654)
- APCDD1L, C3, CAVIN2, CCL20, CCL7, CCN2, CLDN1, CPA4, CPNE7, CSF3, CXCL1, CXCL5, CXCL6, DGKA, DLK1, EBI3, ENC1, FOSL1, GPRC5A, GREM1, IFITM10, IGFBP2, IGFBP4, IGFBP7, IL11, ITGA11, ITGA2, KCNN4, KRT19, LOX, NPTX1, PADI2, PLAT, PLXNB3, SAA1, SERPINE1, SPOCD1, STC2, TAGLN, THBS1, TNFRSF12A, ZYX (PMID 32949572)
- ACTR1A, CRYAB, CSF1, CYP11A1, EPAS1, HBZ, HSPB1, ID2, IFI16, IFI6, KDM4D, LY96, LYZ, PBX1, PSMC2, SERPINC1, SLC6A19, SLC7A8, SPARC, SQSTM1, SULT2A1 (PMID 34581912)
- FOSB, GAPT, GOLGA2P6, HES1, IFNA4, IGKV2-24, JUNB, OR5D16, PRAMEF1 (PMID 37149095)
- COQ2, COQ5, COQ6, COQ8A, COQ9, PDSS1, PDSS2 (PMID 21308897)
- GADD45A, GAPDH, GSS, PRDX4, SHC1, SOD1 (PMID 19902159)
- APP, CCL2, F2R, MYC, PRNP (PMID 12419474)
- BACE1, DUSP1, MAPK14, MAPK8, REL (PMID 31521693)
- CSF2, ICAM1, IL10, IL1A, IL6 (PMID 11378323)
- DNMT1, DNMT3A, EHMT1, HDAC1, MBD4 (PMID 27655674)
- GPX1, HMOX2, MDM2, RPL32, XPC (PMID 21751221)
- CASP3, CASP9, NOS2, TNF (PMID 20361964)
- BECN1, KISS1, MAP1LC3B (PMID 32043704)
- BGLAP, IL6ST, SPP1 (PMID 33491125)
- CYBA, NOX4, VCAM1 (PMID 25305479)
- DGAT1, DGAT2, SREBF1 (PMID 29317476)
- MMP1, MMP2, MMP3 (PMID 30231594)
- TET1, TET2, TET3 (PMID 37121742)
- AHR, CYP1A2 (PMID 36368423)
- AHRR, CYP1A1 (PMID 25460656)
- ALOX5AP, CD52 (PMID 15761015)
- APEX1, BRCA1 (PMID 22539617)
- CCND1, TP53 (PMID 27049278)
- CHEK1, H2AX (PMID 25972194)
- COL1A1, ESR1 (PMID 22083529)
- CTSK, CYBB (PMID 31586451)
- CXCL8, IL1B (PMID 29274434)
- CYP3A4, GSTP1 (PMID 15056853)
- DNMT3B, FOXO1 (PMID 37940031)
- FOS, JUN (PMID 12361705)
- HRAS, NQO1 (PMID 11008122)
- NOS2, RELA (PMID 27842206)
- AGER (PMID 36567042)
- AGTR1 (PMID 36162953)
- AKR1C1 (PMID 9973208)
- BAX (PMID 17395767)
- BRD4 (PMID 33094643)
- CASC9 (PMID 35913601)
- CASP1 (PMID 33955754)
- CAT (PMID 11313354)
- CAV1 (PMID 18385095)
- CDKN2A (PMID 35759867)
- CHUK (PMID 39743035)
- CNR1 (PMID 21863215)
- CTSS (PMID 19101991)
- CXCL2 (PMID 36500241)
- CYFIP2 (PMID 39667565)
- DDIT4 (PMID 16008523)
- EDN1 (PMID 11755377)
- FASLG (PMID 21347231)
- FGFR4 (PMID 31162603)
- FN1 (PMID 16632126)
- FOXO3 (PMID 16709600)
- GCLC (PMID 12598062)
- HBEGF (PMID 12676768)
- HECTD4 (PMID 35713687)
- HMOX1 (PMID 10218639)
- HSF1 (PMID 30309986)
- IFNB1 (PMID 18322232)
- IL13 (PMID 29667773)
- KEAP1 (PMID 36058301)
- MIR153 (PMID 24866057)
- MIR21 (PMID 22387281)
- MIR30B (PMID 22880027)
- MIR30C2 (PMID 34655286)
- MMP9 (PMID 26514923)
- MUC5AC (PMID 10640773)
- NFE2L2 (PMID 23410634)
- NFKBIA (PMID 9434740)
- NOS3 (PMID 18234130)
- OGG1 (PMID 19651184)
- PLAUR (PMID 22261521)
- PON2 (PMID 24979751)
- PPARG (PMID 25130202)
- PRDX2 (PMID 9356316)
- PTEN (PMID 33212048)
- PTGS2 (PMID 16531283)
- SELENOH (PMID 25336634)
- SGK1 (PMID 29110037)
- SIRT6 (PMID 36356655)
- SNHG3 (PMID 33522089)
- SOD2 (PMID 8760145)
- TFRC (PMID 12393473)
- TGFB1 (PMID 12573136)
- TPT1 (PMID 24067374)
- VDAC1 (PMID 18802751)
- VEGFA (PMID 12374620)

Hydrogen Peroxide results in decreased expression of mRNA:
- ABHD18, ADAMTS10, AIRIM, APOBEC3B, ARMC7, ARMH3, ATF1, ATF2, ATP5MJ, BANP, BKGD, C6orf62, CBLB, CBLL1, CCDC6, CDCP1, CDKAL1, CHN2, CHRM5, CREB1, CREB5, CRY1, CTDP1, CWF19L2, CYSLTR1, DNAJA2, DPYSL3, ELF1, ERV3-2, FAM76B, FBXO8, FGFR1OP2, GCLM, GGPS1, GNB5, GOLGA4, GRK3, H1-2, HERPUD2, HNRNPA0, KLHL27, ITFG1, IWS1, JADE3, JAK1, JARID2, JUN, KCTD1, KDM2A, KIAA1586, KLF10, KLF9, KYNU, LATS1, LTAP1, LY9, MAN1A2, MAPKAP1, MBD5, MMP19, CLEC18C, NUP160, NUP58, PBRM1, PBLD, PDCD2, PHF20L1, POLH, PRKAA1, PRLR, PTGR2, RAD1, RASAL2, RBM15, RBM33, RBM48, RDH14, RIOK3, RLN1, RNF32, RP2, S100A6, SETD2, SFR1, SFXN4, SHLD1, SLC12A8, SLC25A51, SLC7A11, SMARCA5, SOCS5, SOS1, SSR3, STK17A, SUZ12, TASP1, TENT5A, TENT5C, TMEM140, TMEM184C, TMEM65, TMT1A, TNFRSF21, TNRC6B, TRIM3, TRIO, TXNRD1, UBE2D1, USP33, WASF1, WDFY2, WDR20, WDR33, YEATS2, YIPF4, ZCCHC2, ZNF236, ZNF292, ZNF567, ZNF655, ZRSR2 (PMID 18951874)
- ACTB, ADORA1, AMPH, APC, ARHGDIA, ATF4, BAK1, BAX, BMP4, BNIP3, CAPN2, CAPNS1, CASK, CCNT1, CCR1, CDC20, CDC25A, CDC25C, CDH11, CDH2, CDH3, CDK10, CDK9, CDKN2B, CDKN2D, COMT, CRHR1, CSNK1G2, CTNNA1, CTNNB1, CUX1, DAPK1, DDR2, DNPH1, DYNLL1, ELK1, ERBB2, FECH, FGFR1, FMO1, FOS, GAPDH, GNAS, GNB1, GNB2, GSTP1, GTF2B, HDAC1, HGF, HGFAC, HINT1, HLA-C, HMGA1, HSPA13, ID1, IER3, IL18, ITGA3, ITGA5, ITGA7, ITGAL, ITGAV, ITGB1, ITGB4, ITGB5, ITGB6, JUND, LCAT, MAP2K5, MAPK9, MARCKSL1, MCM4, MMP11, MYBL2, NDUFB7, NF2, NFE2L1, NFIX, NFKB1, NFRKB, NMBR, NR2F6, PAIP1, PDYN, PFDN4, PHB1, PIK3R2, POLD1, PPP1R8, PSMC3, PTMS, QSOX1, RAB7A, RB1, RBL2, RNH1, RPA1, RPL13A, RPS9, SF1, SLC7A5, SPINT2, SPRY2, SRF, SYP, TANK, TCEA1, TJP1, TP53, TPP1, TSC2, TUBA1B, UBE2A, VCAM1, ZNF91, ZYX (PMID 12419474)
- ACSM3, BCAT1, CENPE, CTH, DDIT4, GPR52, GPSM2, H1-5, H1-6, INSIG1, JAK2, MS4A3, OR10D3, OR2D2, OR2T4, OR4F16, OR4F21, OR51B2, OR51I1, PLD1, PRDX3, PSAT1, SMAD2, STAT5A, TAS2R14, TAS2R20, TAS2R31, TAS2R4, TPR, TUBE1 (PMID 34581912)
- ANGPT2, CCL2, CD40LG, CRH, DCN, HP, IGF1, IL1A, IL6, LEP, LPL, MIR3907, MIR596, MIR770, MMP9, NDRG1, NTRK2, PAPPA2, QPCT, SERPINA3, SNORD138, TAC1, TNF (PMID 26339600)
- ADCY3, AURKB, CCNA2, CENPA, CHEK1, FEN1, FOXM1, H4C3, LBR, PLK1, POLE2, SST, TK1, TMPO, TUBA1A, UBE2C, UNG (PMID 12414654)
- GAS5, GDF15, H1-3, H2AC12, H2AC13, H2AC14, H2AC15, H2AC7, MALAT1, NTF3, RNF157, RPL10, RPS2, SCARNA9, SNHG1, SNTB1, ZNF761 (PMID 39709020)
- GCLC, GSTK1, HMOX1, MAPT, NFKBIA, PPP2CA, PPP5C, SOD2 (PMID 31521693)
- CAT, NFE2L2, NQO1, SESN1, SESN2, SESN3, SOD1 (PMID 29274434)
- CCNA1, CYTL1, GJA1, MYC, SOX18, STAB1, TERT (PMID 15761015)
- ATP5F1A, DNM1L, FIS1, OPA1, PINK1, UQCRFS1 (PMID 30316844)
- ATM, CCNO, PNKP, XRCC3 (PMID 22539617)
- MIR122, MIR146A, MIR181B1, MIR19A (PMID 34655286)
- ALPL, BGLAP, COL1A1 (PMID 25130202)
- AMY1A, AQP5, BCL3 (PMID 32714076)
- MMP3, PTGDS, TNFAIP6 (PMID 32949572)
- SIRT1, SIRT3, SIRT4 (PMID 26422756)
- BCL2, XIAP (PMID 21347231)
- COX6C, NDUFS1 (PMID 29061316)
- DNMT1, MECP2 (PMID 37940031)
- NLGN3, NRXN1 (PMID 27624276)
- NRF1, TFAM (PMID 23859249)
- RUNX2, SP7 (PMID 26482937)
- BIRC5 (PMID 33709623)
- BMP2 (PMID 39743035)
- CDK2 (PMID 12479875)
- CP (PMID 19019832)
- CRTC3 (PMID 31162603)
- GPX1 (PMID 19902159)
- HAT1 (PMID 27655674)
- HNF4A (PMID 32220030)
- KEAP1 (PMID 23410634)
- MIR126 (PMID 24107596)
- MIRLET7G (PMID 25972194)
- NOS3 (PMID 19105596)
- PCMT1 (PMID 24631677)
- PIM1 (PMID 27049278)
- PRDX1 (PMID 18598687)
- USP6NL (PMID 37149095)

Hydrogen Peroxide results in increased expression of protein:
- ACTR1A, ACY1, ANXA2, ANXA5, ASAH1, BAG2, LSM2, PFDN2, PFDN5, PFN1, PSMC2, PSME2 (PMID 34581912)
- ARNT, CFLAR, CTNND1, EPAS1, HIF3A, NDUFB8, PDIA3, PGK1, RPS6KB1 (PMID 18603805)
- CNR1, CNR2, GPR55, SQSTM1, TNF, TRIM28, TRPV1 (PMID 28285367)
- GAPDH, HSPB1, PRDX1, PRDX2, PRDX6 (PMID 11295360)
- AHR, CD274, CYP1A2, IDO1 (PMID 36368423)
- AGER, MAPK14, MAPK8 (PMID 36567042)
- ALDH2, GCLM, TXNRD1 (PMID 35227738)
- ATM, CHEK1, H2AX (PMID 25972194)
- CCN2, FN1, TGFB1 (PMID 15147944)
- CYBA, ICAM1, NOX4 (PMID 25305479)
- CYBB, HSF1, SERPINE1 (PMID 19401454)
- DNMT3A, FOXO1, TET3 (PMID 37940031)
- GOT1, GPT, IL1A (PMID 37894611)
- MMP1, SNAI1, SNAI2 (PMID 22580338)
- NQO1, REL, SOD1 (PMID 31521693)
- AKR1C3, AKR7A2 (PMID 22964423)
- ATG12, ATG7 (PMID 23726866)
- CASP3, CASP9 (PMID 26164594)
- CCL20, CCL5 (PMID 18441283)
- CHUK, CXCL1 (PMID 39743035)
- COL3A1, MMP3 (PMID 33522089)
- CYP3A4, GSTP1 (PMID 15056853)
- DNM1L, FIS1 (PMID 35202708)
- IL6, TNFSF11 (PMID 25130202)
- KISS1, MAP1LC3B (PMID 32043704)
- NFKB1, RELA (PMID 15081873)
- NOS1, NOS3 (PMID 14607919)
- SELE, VCAM1 (PMID 12566129)
- ADAM9 (PMID 17018608)
- AGTR1 (PMID 36162953)
- BAX (PMID 12672908)
- BCL2 (PMID 8781438)
- BECN1 (PMID 19451193)
- BIK (PMID 31313457)
- BRD4 (PMID 33094643)
- CAT (PMID 10946007)
- CAV1 (PMID 18385095)
- CAVIN1 (PMID 21705337)
- CCL2 (PMID 17529908)
- CD86 (PMID 20417223)
- CDKN1A (PMID 12479875)
- CDKN2A (PMID 37640247)
- COQ10A (PMID 21308897)
- CXCL8 (PMID 12207893)
- CYFIP2 (PMID 39667565)
- DNMT1 (PMID 18314485)
- EDN1 (PMID 11755377)
- ERN1 (PMID 23885834)
- FOXO3 (PMID 16709600)
- GDF15 (PMID 15459768)
- GLB1 (PMID 30139380)
- HDAC1 (PMID 27655674)
- HES1 (PMID 25005833)
- HIF1A (PMID 15297373)
- HMOX1 (PMID 16259763)
- HSPA5 (PMID 22269385)
- IDH3A (PMID 24211421)
- IL1B (PMID 31306736)
- JUN (PMID 19038359)
- KEAP1 (PMID 31705858)
- KLF6 (PMID 22486562)
- MAVS (PMID 25321315)
- MMP9 (PMID 15531749)
- MUC5AC (PMID 10640773)
- NFE2L2 (PMID 32023790)
- NOX5 (PMID 35759867)
- NPTX1 (PMID 32949572)
- PARK7 (PMID 11811539)
- SIRT6 (PMID 36356655)
- SLC11A2 (PMID 20096349)
- SOD2 (PMID 9535218)
- TET1 (PMID 37121742)
- TGFB2 (PMID 32980322)
- TNFRSF11B (PMID 33491125)
- TNFRSF1A (PMID 9870925)
- TP53 (PMID 11964141)
- TRAP1 (PMID 21366594)
- TRPM4 (PMID 28214884)
- VDAC1 (PMID 28343033)
- VEGFA (PMID 12374620)

Hydrogen Peroxide results in decreased expression of protein:
- AKR1C1, ATP5PD, COMT, FDXR, HBB, HBD, HBZ, MDH1, MS4A3, NAP1L1, PKM, PPIA, PRDX3, PSMB4, RPSA, SRSF7, UQCRFS1 (PMID 34581912)
- BDNF, BNIP3, MT-CO2, COX4I1, DNM1L, FIS1, MFN1, MT-ND1, UQCRC2 (PMID 29061316)
- AKT1, DNMT1, MECP2 (PMID 37940031)
- SP1, SP3, SP4 (PMID 20435036)
- ALDH3A1, LMNB1 (PMID 32980322)
- MT-ATP6, MT-CYB (PMID 35202708)
- BACH1, KEAP1 (PMID 28285367)
- BMP2, RUNX2 (PMID 39743035)
- CCND1, CTNNB1 (PMID 26482937)
- GCLC, NQO1 (PMID 24866057)
- IDH2, SIRT3 (PMID 26422756)
- MDM2, NUMB (PMID 25005833)
- OCLN, TJP1 (PMID 20445016)
- SLC2A1, SLC2A2 (PMID 21179406)
- SOD1, SOD2 (PMID 22902249)
- ARNT (PMID 16880289)
- BAX (PMID 20433247)
- BBOX1 (PMID 21439360)
- BCL2 (PMID 12672908)
- BCL2L1 (PMID 15703382)
- CAT (PMID 31638783)
- CDH1 (PMID 22580338)
- CDK2 (PMID 12479875)
- COX4I1 (PMID 18515279)
- EPO (PMID 7980410)
- ETS1 (PMID 24107596)
- GDF1 (PMID 33360347)
- GSTP1 (PMID 15832819)
- HMOX1 (PMID 36058301)
- IGF1 (PMID 36114797)
- MMP9 (PMID 32043704)
- NFE2L2 (PMID 21573189)
- NFKBIA (PMID 15081873)
- NOS3 (PMID 20562903)
- PIM1 (PMID 27049278)
- PPARG (PMID 27417252)
- PRDX1 (PMID 18598687)
- RAD51 (PMID 33847444)
- SCARB1 (PMID 22442701)
- SIRT1 (PMID 23859249)
- SLC1A2 (PMID 17138558)
- SRSF5 (PMID 27721063)
- STAT6 (PMID 12755381)
- UBA7 (PMID 25649257)

Hydrogen Peroxide affects the expression of protein:
- ABL1, AIFM1, AKT1, AP1B1, APP, BCL10, BCL2L1, CALM1, CALR, CAMK4, CANX, CASP10, CASP3, CASP6, CASP8, CASP9, CCNB1, CCND2, CDC25B, CDC7, CDKN1C, CDKN2A, CDKN2D, CFL1, CNN1, CTNND1, CTSD, DES, DIABLO, DMD, EGFR, ESR1, GJB1, GRIN2A, H3-3A, INA, KIF3A, MAP1A, MAP2, MAPK7, MAPK8, NOS2, NUTF2, PAK1, PLA2G5, PLCG1, PRKCA, PRKCG, RAN, RASA3, S100A1, SNAP25, SNCB, STX1A, TPH1, TPM1, TUBA4A, VCL (PMID 21179406)
- BMAL1, CLOCK, SIRT1 (PMID 29061316)
- PARP1, SP1 (PMID 17961220)
- BCL2 (PMID 29902531)
- HMOX1 (PMID 32980322)
- NFE2L2 (PMID 30703377)

Hydrogen Peroxide results in increased phosphorylation of protein:
- ATM, CHEK2, SMC1A, TP53, TRIM28 (PMID 24933654)
- ATF1, CREB1, GSK3B, RELA (PMID 20302854)
- BCL2, NFKBIA (PMID 15142122)
- JUN, MAPK9 (PMID 15795422)
- MAPK1, MAPK8 (PMID 10910949)
- MAPK3, RCAN1 (PMID 12927602)
- SMAD2, SMAD3 (PMID 15147944)
- AKT1 (PMID 22020565)
- CAV1 (PMID 23246481)
- CDH5 (PMID 24211779)
- CHEK1 (PMID 26208482)
- EIF2S1 (PMID 24942733)
- FLNA (PMID 25944616)
- H2AX (PMID 25460656)
- HNF4A (PMID 32220030)
- HSPB1 (PMID 11295360)
- INSR (PMID 22482891)
- MAPK14 (PMID 15650392)
- MAPT (PMID 31173752)
- MTOR (PMID 27451028)
- PRKCA (PMID 19699794)
- RPS6KB1 (PMID 36162953)
- STAT3 (PMID 17028263)

Hydrogen Peroxide results in increased activity of protein:
- ALOX5, PTGS2 (PMID 10491155)
- G6PD, GSR (PMID 15336504)
- MAP2K1, TP53 (PMID 15242773)
- MAPK1, MAPK3 (PMID 12676768)
- MAPKAPK2, MKNK1 (PMID 9545260)
- PEPD, XDH (PMID 28285367)
- ABL1 (PMID 17030193)
- BAX (PMID 20525898)
- CASP2 (PMID 28400100)
